4-nitrophenethyl bromide
Homo sapiens, Comparative Toxicogenomics Database, MeSH C110057

Interactions in context:
- GSTT1 protein affects the metabolism of 4-nitrophenethyl bromide (PMID 15683365)
